crotonyl-CoA reductase
Rhea reaction RHEA:27906

Enzyme classification: EC 1.3.1.86, crotonyl-CoA reductase
Equation: butanoyl-CoA + NADP(+) = (2E)-butenoyl-CoA + NADPH + H(+)
Left side:
- butanoyl-CoA [butyryl-CoA(4−)]: CHEBI:57371; formula C25H38N7O17P3S, charge -4; SMILES CCCC(=O)SCCNC(=O)CCNC(=O)[C@H](O)C(C)(C)COP(=O)([O-])OP(=O)([O-])OC[C@H]1O[C@@H](n2cnc3c(N)ncnc32)[C@H](O)[C@@H]1OP(=O)([O-])[O-]
- NADP(+) [NADP(3−)]: CHEBI:58349; formula C21H25N7O17P3, charge -3; SMILES NC(=O)c1ccc[n+]([C@@H]2O[C@H](COP(=O)([O-])OP(=O)([O-])OC[C@H]3O[C@@H](n4cnc5c(N)ncnc54)[C@H](OP(=O)([O-])[O-])[C@@H]3O)[C@@H](O)[C@H]2O)c1
Right side:
- (2E)-butenoyl-CoA [crotonoyl-CoA(4−)]: CHEBI:57332; formula C25H36N7O17P3S, charge -4; SMILES C/C=C/C(=O)SCCNC(=O)CCNC(=O)[C@H](O)C(C)(C)COP(=O)([O-])OP(=O)([O-])OC[C@H]1O[C@@H](n2cnc3c(N)ncnc32)[C@H](O)[C@@H]1OP(=O)([O-])[O-]
- NADPH [NADPH(4−)]: CHEBI:57783; formula C21H26N7O17P3, charge -4; SMILES NC(=O)C1=CN([C@@H]2O[C@H](COP(=O)([O-])OP(=O)([O-])OC[C@H]3O[C@@H](n4cnc5c(N)ncnc54)[C@H](OP(=O)([O-])[O-])[C@@H]3O)[C@@H](O)[C@H]2O)C=CC1
- H(+) [hydron]: CHEBI:15378; formula H, charge 1; SMILES [H+]
Reaction SMILES (left to right): CCCC(=O)SCCNC(=O)CCNC(=O)[C@H](O)C(C)(C)COP(=O)([O-])OP(=O)([O-])OC[C@H]1O[C@@H](N2C=NC3=C2N=CN=C3N)[C@H](O)[C@@H]1OP(=O)([O-])[O-].NC(=O)C1=CC=C[N+]([C@@H]2O[C@H](COP(=O)([O-])OP(=O)([O-])OC[C@H]3O[C@@H](N4C=NC5=C4N=CN=C5N)[C@H](OP(=O)([O-])[O-])[C@@H]3O)[C@@H](O)[C@H]2O)=C1>>C/C=C/C(=O)SCCNC(=O)CCNC(=O)[C@H](O)C(C)(C)COP(=O)([O-])OP(=O)([O-])OC[C@H]1O[C@@H](N2C=NC3=C2N=CN=C3N)[C@H](O)[C@@H]1OP(=O)([O-])[O-].NC(=O)C1=CN([C@@H]2O[C@H](COP(=O)([O-])OP(=O)([O-])OC[C@H]3O[C@@H](N4C=NC5=C4N=CN=C5N)[C@H](OP(=O)([O-])[O-])[C@@H]3O)[C@@H](O)[C@H]2O)C=CC1.[H+]
Status: approved, chemically balanced.
Gene Ontology function: GO:0043880 crotonyl-CoA reductase activity
Cross-references: MetaCyc RXN-11726; KEGG R09738
Specific form of: butanoyl-CoA + A = (2E)-butenoyl-CoA + AH2 (RHEA:25164)

Enzymes curated in Swiss-Prot (4 proteins, 4 organisms):
- Cereibacter sphaeroides (strain ATCC 17023 / DSM 158 / JCM 6121 / CCUG 31486 / LMG 2827 / NBRC 12203 / NCIMB 8253 / ATH 2.4.1.) (Rhodobacter sphaeroides): ccr, Crotonyl-CoA carboxylase/reductase (Q3IZ91; experimental; PMID:17548827)
- Euglena gracilis: TER, Trans-2-enoyl-CoA reductase (Q5EU90; physiological direction right-to-left; experimental; PMID:15569691, PMID:30650145)
- Streptomyces collinus: ccr, Crotonyl-CoA reductase (Q53865; experimental; PMID:8521864)
- Streptomyces avermitilis (strain ATCC 31267 / DSM 46492 / JCM 5070 / NBRC 14893 / NCIMB 12804 / NRRL 8165 / MA-4680): ccrA2, Crotonyl-CoA reductase (Q82LU9)

Literature: PMID:19458256, PMID:18479707, PMID:8521864
